hsa-miR-628-5p
Mus musculus, miRTarBase

Content: experimentally tested microRNA to target interactions; genes are those of the organism named

Weak evidence from HITS-CLIP聽, PMID 24038734 (3):
Ankrd69, Pxdn, Txlna
